xylogalacturonan biosynthesis

Organisms with evidence: Arabidopsis thaliana
Source: PlantCyc 17.0

Identifier: PWY-5980
Pathway class: Primary Cell Wall; Polysaccharide Biosynthesis
Linked pathways: a homogalacturonan -> homogalacturonan biosynthesis
Expected taxonomic range: Viridiplantae
References: PMID 18460606, 17827695, 15377216, 11554482, 17513886, 17336350

Summary:
Pectin is one of the major components of the primary cell wall of plants composed of four structurally distinct poly saccharides namely homogalacturonan (HG), rhamnogalcturonan I (RG-I), rhamnogalacturonan II (RG-II) and Xylogalacturonan (XGA). Although all the four components appear to be present in all cells but their relative abundance and structural details differ between cell types and species [PMID 17827695]. Golgi vesicles are the site of pectin biosynthesis and its structural complexity indicates that a large number of enzymes must be involved in the process. Glycosyltransferases (GT) and decorating enzymes such as methyltransferases, acetyltransferases and feruloyltransferases are involved in the biosynthetic process. Evidence indicate a role for pectin in plant growth, development, morphogenesis, defense, cell adhesion, wall structure, signaling, cell expansion, wall porosity, binding of ions, growth factors and enzymes, pollen tube growth, seed hydration, leaf abscission, and fruit development [PMID 15377216][PMID 11554482]. Pectin is also used in the food and cosmetic industries. Pectin has been shown to have several positive effects on human health [PMID 17513886]. Xylogalacturonan Xylogalacturonan (XGA) is a substituted homogalacturonan (HG). In XGA, the α-1,4-linked galacturonic acid backbone is substituted at O-3 with a β linked xylose. Occasionally the xylose is further substituted at O-4 with an additional β linked xylose. The HG backbone is partially methylesterified at the C-6 carboxyl, may be O-acetylated at O-2 or O-3. Although XGA has been reported to be abundant in reproductive tissues of many plants recently also been shown to be present in vegetative tissues of Arabidopsis [PMID 17336350].

Reactions in order:
1. a homogalacturonan + UDP-α-D-xylose => a xylogalacturonan + UDP + H+ (EC 2.4.2.41; RXN-9589)
   enzyme: xylogalacturonan xylosyltransferase [Arabidopsis thaliana], encoded by XGD1 (AT5G33290); evidence: PMID 18460606

Genes (1): XGD1
